# transmembrane protein 132
KEGG ortholog K17599
Symbol: TMEM132

[Diseases]
  Deafness, autosomal recessive (H00605)

[Functional classification]
  KEGG Orthology (KO) > Brite Hierarchies > Protein families: metabolism > Protein phosphatases and associated proteins
  Protein phosphatases and associated proteins > Protein serine/threonine phosphatases > Phosphoprotein phosphatases (PPPs) > Protein phosphatase-1 > PP1-interacting proteins (PIPs)

[Genes in model organisms]
  Homo sapiens (human): TMEM132B, TMEM132D, TMEM132E, TMEM132A, TMEM132C
  Mus musculus (house mouse): Tmem132b, Tmem132c, Tmem132d, Tmem132e, Tmem132a
  Drosophila melanogaster (fruit fly): dtn
  Caenorhabditis elegans (nematode): tmem-132
  Rattus norvegicus (rat): Tmem132e, Tmem132d, Tmem132b, Tmem132a, Tmem132c
  Danio rerio (zebrafish): LOC100332191, si:dkey-112m2.1, si:dkey-215k6.1, tmem132e, si:dkey-1d7.3

[References]
  Oh-hashi K et al. Characterization of the expression and cell-surface localization of transmembrane protein 132A. Mol Cell Biochem 370:23-33 (2012) doi:10.1007/s11010-012-1394-8
  Quast C et al. Rare variants in TMEM132D in a case-control sample for panic disorder. Am J Med Genet B Neuropsychiatr Genet 159B:896-907 (2012) doi:10.1002/ajmg.b.32096
  Nomoto H et al. Molecular cloning of a novel transmembrane protein MOLT expressed by mature oligodendrocytes. J Biochem 134:231-8 (2003) doi:10.1093/jb/mvg135
